EC 1.14.13.7: phenol 2-monooxygenase (NADPH) (BRENDA) (part 3 of 3)

Long, Y.; Yang, S.; Xie, Z.; Cheng, L. Identification and characterization of phenol hydroxylase from phenol-degrading Candida tropicalis strain JH8 (2014), Can. J. Microbiol., 60, 585-591 .
Organisms: Candida tropicalis, Candida tropicalis JH8
Natural substrates and products: phenol + NADPH + H+ + O2 -> catechol + NADP+ + H2O [Candida tropicalis, Candida tropicalis JH8]
Cofactors: NADPH [Candida tropicalis]
KM: 0.21 mM for phenol (at pH 7.6 and 30°C) [Candida tropicalis]
Subunits: homotetramer (4 * 80000, SDS-PAGE) [Candida tropicalis]
Molecular weight: 320000 Da (gel filtration) [Candida tropicalis]
pH optimum: 7.6 [Candida tropicalis]
Temperature optimum: 30 °C [Candida tropicalis]
Thermal stability: 60 °C (activity is rapidly lost at temperatures above 60°C) [Candida tropicalis]
Cloning: expressed in Escherichia coli [Candida tropicalis]
Names used: phenol hydroxylase [Candida tropicalis]; phhY [Candida tropicalis]

Das, B.; Patra, S. Multisubstrate specific flavin containing monooxygenase from Chlorella pyrenoidosa with potential application for phenolic wastewater remediation and biosensor application (2017), Environ. Technol., 39, 2073-2089.
Organisms: Auxenochlorella pyrenoidosa
Natural substrates and products: phenol + NADPH + H+ + O2 -> catechol + NADP+ + H2O
Substrates and products: the enzyme has broad substrate specificity against isomeric diphenols, isomeric methylphenols, halogen-substituted phenols, amino-substituted phenols, nitrophenols, hydroxybenzaldehyde and hydroxylbenzoic acid
Cofactors: NADPH
Inhibitors (-): Phenanthroline; Sodium arsenate
KM: 0.00171 mM for phenol (at pH 7.0 and 35°C)
Subunits: x * 25000, calculated from amino acid sequence
pH optimum: 7
Temperature optimum: 35 °C
Names used: phenol hydroxylase

Shi, S.; Ma, F.; Sun, T.; Li, A.; Zhou, J.; Qu, Y. Multistep conversion of cresols by phenol hydroxylase and 2,3-dihydroxy-biphenyl 1,2-dioxygenase (2014), Front. Environ. Sci. Eng., 8, 539-546 .
Organisms: Pseudomonas sp., Pseudomonas sp. OX1
Natural substrates and products: phenol + NADPH + H+ + O2 -> catechol + NADP+ + H2O [Pseudomonas sp., Pseudomonas sp. OX1]
Substrates and products: 3-cresol + NADPH + H+ + O2 -> 3-methylcatechol + NADP+ + H2O [Pseudomonas sp., Pseudomonas sp. OX1]; 4-cresol + NADPH + H+ + O2 -> 4-methylcatechol + NADP+ + H2O [Pseudomonas sp., Pseudomonas sp. OX1]
Cofactors: NADPH [Pseudomonas sp.]
Cloning: expressed in Escherichia coli BL21(DE3) cells [Pseudomonas sp.]
Names used: phenol hydroxylase [Pseudomonas sp.]; PHIND [Pseudomonas sp.]

Xiao, X.; Si, M.; Yang, Z.; Zhang, Y.; Guan, J.; Chaudhry, M.T.; Wang, Y.; Shen, X. Molecular characterization of a eukaryotic-like phenol hydroxylase from Corynebacterium glutamicum (2015), J. Gen. Appl. Microbiol., 61, 99-107 .
Organisms: Corynebacterium glutamicum
Natural substrates and products: phenol + NADPH + H+ + O2 -> catechol + NADP+ + H2O
Substrates and products: 1,3-dihydroxybenzene + NADPH + H+ + O2 -> ? + NADP+ + H2O (50.12% activity compared to phenol); 2-hydroxybenzoic acid + NADPH + H+ + O2 -> ? + NADP+ + H2O (15.97% activity compared to phenol); 2-naphthol + NADPH + H+ + O2 -> ? + NADP+ + H2O (9.75% activity compared to phenol); 3-hydroxybenzoic acid + NADPH + H+ + O2 -> ? + NADP+ + H2O (18.53% activity compared to phenol); 4-chlorophenol + NADPH + H+ + O2 -> ? + NADP+ + H2O (28.6% activity compared to phenol); 4-hydroxybenzoic acid + NADPH + H+ + O2 -> ? + NADP+ + H2O (14.88% activity compared to phenol); hydroquinone + NADPH + H+ + O2 -> ? + NADP+ + H2O (48.25% activity compared to phenol); phenol + NADH + H+ + O2 -> catechol + NAD+ + H2O (activity is reduced by 84% when NADPH is replaced by NADH); phenol + NADPH + H+ + O2 -> catechol + NADP+ + H2O (100% activity)
Cofactors: FAD; NADPH (the enzyme has a preference for NADPH as a cofactor)
Metals and ions: Mg2+ (119% activity at 1 mM); Mn2+ (121% activity at 1 mM)
Inhibitors (-): Co2+ (63% residual activity at 1 mM); Cu2+ (37% residual activity at 0.02 mM); Fe2+ (complete inhibition at 1 mM); Fe3+ (3% residual activity at 1 mM); Ni2+ (4% residual activity at 1 mM); Zn2+ (13% residual activity at 1 mM)
KM: 0.256 mM for phenol (at pH 8.0 and 45°C); 0.284 mM for NADPH (at pH 8.0 and 45°C)
Variants: C349S (the mutant shows 30% activity compared to the wild type enzyme); C476S (the mutant shows 45% activity compared to the wild type enzyme); D75N (the mutant shows 288% activity compared to the wild type enzyme); P261S (the mutant shows 15% activity compared to the wild type enzyme); R262S (the mutant shows 427% activity compared to the wild type enzyme); R269L (the mutant shows 232% activity compared to the wild type enzyme)
Subunits: homodimer (2 * 70000, SDS-PAGE)
Molecular weight: 140000 Da (gel filtration)
pH optimum: 8
pH range: 7-9 (more than 80% activity between pH 7.0 and 9.0)
Temperature optimum: 45 °C
Temperature range: 40-50 °C (more than 50% activity between 40 and 50°C)
pI: 4.9 (calculated from amino acid sequence)
Cloning: expressed in Escherichia coli BL21(DE3) cells
Purification: His-bind Ni-NTA resin column chromatography
Names used: NCgl2588

El-Sayed, W.S.; Ibrahim, M.K.; Ouf, S.A. Molecular characterization of the alpha subunit of multicomponent phenol hydroxylase from 4-chlorophenol-degrading Pseudomonas sp. strain PT3 (2014), J. Microbiol., 52, 13-19 .
Organisms: Pseudomonas sp. PT3
Protein: A0A060N2T5
Substrates and products: 4-chlorophenol + NADH + H+ + O2 -> 4-chlorocatechol + NAD+ + H2O
Cofactors: NADH
Names used: DmpLNO; Mph; multicomponent phenol hydroxylase alpha subunit

Das, B.; Patra, S. Multisubstrate specific flavin containing monooxygenase from Chlorella pyrenoidosa with potential application for phenolic wastewater remediation and biosensor application (2018), Environ. Technol., 39, 2073-2089 .
Organisms: Auxenochlorella pyrenoidosa, Auxenochlorella pyrenoidosa NCIM 2738
Natural substrates and products: phenol + NADPH + H+ + O2 -> catechol + NADP+ + H2O [Auxenochlorella pyrenoidosa, Auxenochlorella pyrenoidosa NCIM 2738]
Substrates and products: 2,4-dichlorophenol + NADPH + H+ + O2 -> 2,4-dichlorocatechol + NADP+ + H2O [Auxenochlorella pyrenoidosa, Auxenochlorella pyrenoidosa NCIM 2738]; 2-aminophenol + NADPH + H+ + O2 -> 2-aminocatechol + NADP+ + H2O [Auxenochlorella pyrenoidosa, Auxenochlorella pyrenoidosa NCIM 2738]; 2-chlorophenol + NADPH + H+ + O2 -> 2-chlorocatechol + NADP+ + H2O [Auxenochlorella pyrenoidosa, Auxenochlorella pyrenoidosa NCIM 2738]; 2-cresol + NADPH + H+ + O2 -> ? + NADP+ + H2O [Auxenochlorella pyrenoidosa]; 3-aminophenol + NADPH + H+ + O2 -> 3-aminocatechol + NADP+ + H2O [Auxenochlorella pyrenoidosa]; 3-cresol + NADPH + H+ + O2 -> ? + NADP+ + H2O [Auxenochlorella pyrenoidosa]; 3-hydroxybenzaldehyde + NADPH + H+ + O2 -> ? + NADP+ + H2O [Auxenochlorella pyrenoidosa]; 4-bromophenol + NADPH + H+ + O2 -> 4-bromocatechol + NADP+ + H2O [Auxenochlorella pyrenoidosa]; 4-chlorophenol + NADPH + H+ + O2 -> 4-chlorocatechol + NADP+ + H2O [Auxenochlorella pyrenoidosa]; 4-cresol + NADPH + H+ + O2 -> ? + NADP+ + H2O [Auxenochlorella pyrenoidosa]; 4-hydroxybenzaldehyde + NADPH + H+ + O2 -> ? + NADP+ + H2O [Auxenochlorella pyrenoidosa]; 4-hydroxybenzoate + NADPH + H+ + O2 -> ? + NADP+ + H2O [Auxenochlorella pyrenoidosa]; 4-nitrophenol + NADPH + H+ + O2 -> 4-nitrocatechol + NADP+ + H2O [Auxenochlorella pyrenoidosa]; catechol + NADPH + H+ + O2 -> ? + NADP+ + H2O [Auxenochlorella pyrenoidosa]; the enzyme has broad substrate specificity against isomeric diphenols, isomeric methylphenols, halogen-substituted phenols, amino-substituted phenols, nitrophenols, hydroxybenzaldehyde and hydroxylbenzoic acid [Auxenochlorella pyrenoidosa, Auxenochlorella pyrenoidosa NCIM 2738]; quinol + NADPH + H+ + O2 -> ? + NADP+ + H2O [Auxenochlorella pyrenoidosa]; resorcinol + NADPH + H+ + O2 -> ? + NADP+ + H2O [Auxenochlorella pyrenoidosa]
Cofactors: phenol hydroxylase shows specific ability to use NADH or NADPH or both as cofactors, phenol is hydroxylated to catechol with concomitant oxidation of NADH. The specific activity of phenol hydroxylase reaction with NADPH as cofactor is about 3times higher when compared to specific activity with NADH as cofactor, suggesting NADPH is a better cofactor [Auxenochlorella pyrenoidosa]; NADPH [Auxenochlorella pyrenoidosa]
Inhibitors (-): Ag+ (74.36% inhibition at 0.03 mM) [Auxenochlorella pyrenoidosa]; Cu2+ (82.05% inhibition at 0.03 mM) [Auxenochlorella pyrenoidosa]; Fe2+ (84.61% inhibition at 0.03 mM) [Auxenochlorella pyrenoidosa]; H2O2 (about 80% inhibition at 20% H2O2) [Auxenochlorella pyrenoidosa]; Hg2+ (82.05% inhibition at 0.03 mM) [Auxenochlorella pyrenoidosa]; Fe2+ chelators (phenanthroline and sodium arsenate), heavy metals, denaturants and oxidizing agents show inhibitory effect on phenol hydroxylation activity of the enzyme. Sodium diethyldithiocarbamte (Cu chelator) has no inhibitory effect on phenol hydroxylation activity [Auxenochlorella pyrenoidosa]; Phenanthroline (42.31% inhibition at 0.03 mM) [Auxenochlorella pyrenoidosa]; SDS (about 80% inhibition at 1 M SDS) [Auxenochlorella pyrenoidosa]; Sodium arsenate (84.62% inhibition at 0.03 mM) [Auxenochlorella pyrenoidosa]; Urea (about 75% inhibition at 3 M urea) [Auxenochlorella pyrenoidosa]
KM: kinetic properties of partially purified enzyme, Michealis-Menten kinetics, overview [Auxenochlorella pyrenoidosa]; 0.00171 mM for phenol (pH 7.0, 35°C) [Auxenochlorella pyrenoidosa]
Specific activity: 0.39 µmol/min/mg (partially purified enzyme, substrate phenol, pH 7.0, 35°C) [Auxenochlorella pyrenoidosa]
Subunits: x * 25000 [Auxenochlorella pyrenoidosa]; peptide mass fingerprinting and MALDI-TOF analysis of the 25 kD enzyme [Auxenochlorella pyrenoidosa]
pH optimum: 7 [Auxenochlorella pyrenoidosa]
pH range: 5.5-8 (activity range, profile overview. Over 50% of maximal activity at pH 5.5-7.5) [Auxenochlorella pyrenoidosa]
Temperature optimum: 35 °C [Auxenochlorella pyrenoidosa]
Temperature range: 25-85 °C (activity range, profile overview) [Auxenochlorella pyrenoidosa]
Storage: the enzyme shows remarkable storage stability at room temperature and at 4°C, minimal loss of 5.13% and 1.28% after storage of 7 days at room temperature and 4°C, respectively [Auxenochlorella pyrenoidosa]
Purification: native enzyme partially by ammonium sulfate fractionation and dialysis, cost-effective production of partially purified microalgal phenol hydroylase by single-step purification [Auxenochlorella pyrenoidosa]
Application: environmental protection (application for enzyme-based remediation of phenolic wastewater or in phenolic biosensor, kinetic properties. Remediation of phenols at its anthropogenic source before it enters into the environmental ecosystem. Microbial degradation has gained attention for treatment of phenols owing to its ability of complete mineralization and cost effectiveness) [Auxenochlorella pyrenoidosa]
Names used: flavin containing monooxygenase [Auxenochlorella pyrenoidosa]; phenol hydroxylase [Auxenochlorella pyrenoidosa]